MNXR202662: reaction in the MetaNetX namespace

Reaction: (2S)-2-(2H-1,3-benzodioxol-5-yl)-2-hydroxyacetonitrile = hydrogen cyanide + piperonal
Mass and charge balanced.
Compounds:
- (2S)-2-(2H-1,3-benzodioxol-5-yl)-2-hydroxyacetonitrile (MNXM1379844; chebi:197361), C9H7NO3, charge 0, SMILES N#C[C@@H](O)C1=CC=C2OCOC2=C1
- hydrogen cyanide (MNXM727657; chebi:18407), CHN, charge 0, SMILES [H]C#N
- piperonal (MNXM76941; chebi:8240), C8H6O3, charge 0, SMILES O=CC1=CC=C2OCOC2=C1

The same reaction in each source database:
- Rhea 77451: piperonal + hydrogen cyanide = (2S)-2-(2H-1,3-benzodioxol-5-yl)-2-hydroxyacetonitrile
